MNXR114870: 1-hydroxyphenazine synthase

Reaction: NADH (MNXM10) + 2 H(+) (MNXM1) + O2 (MNXM735438) + phenazine-1-carboxylate (MNXM9013) = CO2 (MNXM13) + 1-hydroxyphenazine (MNXM32817) + NAD(+) (MNXM8) + H2O (WATER)
Mass and charge balanced.
EC numbers: 1.14.13.218 (5-methylphenazine-1-carboxylate 1-monooxygenase)

The same reaction in each source database:
- KEGG R11578: Phenazine-1-carboxylate + NADH + Oxygen + H+ <=> 1-Hydroxyphenazine + NAD+ + CO2 + H2O
- MetaCyc RXN-17175: phenazine-1-carboxylate + NADH + dioxygen + 2 H+ => phenazin-1-ol + NAD+ + CO2 + H2O
- Rhea 53868: phenazine-1-carboxylate + NADH + O2 + 2 H(+) = 1-hydroxyphenazine + CO2 + NAD(+) + H2O
- ModelSEED rxn13787 (1-hydroxyphenazine synthase; 1HPHEs): NADH + O2 + 2 H+ + phenazine-1-carboxylic acid = H2O + NAD + CO2 + 1-hydroxyphenazine
